MNXR165593: protein farnesyltransferase

Reaction: L-cysteinyl-[protein] (MNXM1089926) + (2E,6E)-farnesyl diphosphate (MNXM1363833) = S-(2E,6E)-farnesyl-L-cysteinyl-[protein] (MNXM1090321) + diphosphate (MNXM11)
Not balanced or not checked.
EC numbers: 2.5.1.58 (protein farnesyltransferase)

The same reaction in each source database:
- Rhea 13345: L-cysteinyl-[protein] + (2E,6E)-farnesyl diphosphate = S-(2E,6E)-farnesyl-L-cysteinyl-[protein] + diphosphate
